Pathway figure: Schematic signaling pathway of berberine in myocardial cells
Paper: Berberine protects myocardial cells against anoxia-reoxygenation injury via p38 MAPK-mediated NF-κB signaling pathways. Yu Zhao, et al. Exp Ther Med. 2019 Jan;17(1):230-236. PMC6307361, F5
Text mining of the figure suggests these Homo sapiens genes: BCL2, IL6, NFKB1, IL17A, BCL2L1, IL10, TNF
